beta-Pinacene
KEGG compound C22052

[Properties]
  Formula: C20H32
  Exact mass: 272.2504
  Mol weight: 272.4681

[Reactions]
  Geranylgeranyl diphosphate <=> beta-Pinacene + Diphosphate (R12269, EC 4.2.3.200)

[Cross-references]
  PubChem: 384585112
